Transcription factor: BHLHE41 (basic helix-loop-helix family member e41)
Species: Homo sapiens
Database: OmniPath curated transcription factor targets

Targets, with the resources that list them (2):
- CCND1 (cyclin D1): CollecTRI, DoRothEA, ExTRI, TRRUST; PMID 15448136, 18223678, 20821348
- MLH1 (mutL homolog 1): CollecTRI, DoRothEA, ExTRI, GEREDB, TRRUST; PMID 18345027, 24165159
